Relations of Homo sapiens CEP112 in Comparative Toxicogenomics Database, through Pathway Commons
Pathway Commons computed the links between genes from records about chemicals. Many just mean that two genes share a chemical or a treatment in the cited papers.

CEP112 has its expression controlled by INS [PMID 28628672]; NOG [PMID 27188386]; TGFB1 [PMID 30165855].
CEP112 has its state changed by AQP7 [PMID 11972053, 32406909]; AQP9 [PMID 11972053, 19341753, 32406909]; AS3MT [PMID 28537708, 32406909]; CTSL [PMID 23968587, 32406909]; GSTO1 [PMID 16930657, 32406909]; PNP [PMID 12928150, 19248796, 32406909]; SLCO1B1 [PMID 16479312, 32406909].
CEP112 is affected by (-)-epigallocatechin 3-gallate [PMID 22079256]; 17beta-estradiol [PMID 30165855]; 3-isobutyl-1-methyl-7H-xanthine [PMID 28628672]; 4,4'-sulfonyldiphenol [PMID 28628672]; Aflatoxin B2 alpha [PMID 30157460]; N(alpha)-methyl-L-tryptophan [PMID 31054353]; aflatoxin B1 [PMID 27153756, 30157460]; aristolochic acid A [PMID 33212167]; arsenite(3-) [PMID 32406909]; benzo[a]pyrene [PMID 20106945, 21632981, 22316170, 27901495]; bisphenol A [PMID 31601247]; cisplatin [PMID 27392435]; cyclosporin A [PMID 20106945]; dexamethasone [PMID 28628672]; dorsomorphin [PMID 27188386]; entinostat [PMID 26272509, 27188386]; fulvestrant [PMID 31601247]; indometacin [PMID 28628672]; potassium chromate [PMID 22079256]; sunitinib [PMID 31533062]; trichostatin A [PMID 26272509, 27188386]; valproic acid [PMID 19101580, 25979313, 29154799].
CEP112 is in a complex with G3BP1.